A KEGG ortholog group

Pathways:
Complement and coagulation cascades (map04610)

Diseases:
Inherited thrombophilia (H00223)

Functional classification:
KEGG Orthology (KO) > Brite Hierarchies > Protein families: metabolism > Peptidases and inhibitors
KEGG Orthology (KO) > Brite Hierarchies > Protein families: signaling and cellular processes > Exosome
KEGG Orthology (KO) > Brite Hierarchies > Protein families: signaling and cellular processes > Glycosaminoglycan binding proteins
Peptidases and inhibitors > Peptidase inhibitors > Family I4: serpin family
Exosome > Exosomal proteins > Exosomal proteins of other cancer cells
Glycosaminoglycan binding proteins > Heparan sulfate / Heparin > Coagulation and fibrinolysis

Name of this ortholog: heparin cofactor II
KEGG ortholog K03912
Symbol: SERPIND1, HCF2

Genes in model organisms:
Homo sapiens (human): SERPIND1
Mus musculus (house mouse): Serpind1
Rattus norvegicus (rat): Serpind1
Danio rerio (zebrafish): serpind1

Cross-references:
GO: 0004867

References:
Van Deerlin VM and Tollefsen DM. The N-terminal acidic domain of heparin cofactor II mediates the inhibition of alpha-thrombin in the presence of glycosaminoglycans. J Biol Chem 266:20223-31 (1991) PMID:1939083
Blinder MA et al. Heparin cofactor II: cDNA sequence, chromosome localization, restriction fragment length polymorphism, and expression in Escherichia coli. Biochemistry 27:752-9 (1988) PMID:2894851
